Mannonate dehydratase (uxuA, b4322, UniProt P24215); also called D-mannonate hydrolase

Organism: Escherichia coli K-12 MG1655
EC: 4.2.1.8
General function: Involved in mannonate dehydratase activity
Specific function: D-mannonate = 2-dehydro-3-deoxy-D-gluconate + H(2)O

Pathways:
hexuronide and hexuronate degradation (PW000834)

Metabolites:
D-altronate; 2-Keto-3-deoxy-D-gluconic acid; D-Mannonate; Water

Gene Ontology:
Function: carbon-oxygen lyase activity; catalytic activity; hydro-lyase activity; lyase activity; mannonate dehydratase activity
Process: carbohydrate catabolic process; carbohydrate metabolic process; glucuronate catabolic process; metabolic process; primary metabolic process

References:
PMID 3083215, PMID 9278503, PMID 7610040, PMID 16738553, PMID 8550444, PMID 9766199